Pathway figure: Centrally controlled, parallel sympathetic nerve and slow neurohumoral pathways that regulate both arterial and cardiac function, and participate in the pathogenesis of hypertension and heart failure (HF)
Paper: PMC5866383
